EC 3.4.22.37: gingipain R (BRENDA) (part 1 of 6)

Protein in Porphyromonas gingivalis: W50 [Kirszbaum 1995]; studied in [Chen 1992, Pavloff 1995, Nakayama 1995, Bedi 1994, Banbula 1998, Uehara 2005, Bialas 2006, Cronan 2006, Smalley 2007, Into 2006, Uehara 2008a, Boisvert 2008, Bania 2008, Kato 2008, Taiyoji 2009, Stathopoulou 2009b, Kuboniwa 2009, Saiki 2010, Haruyama 2009, Furuta 2009, Monteiro 2009, Fitzpatrick 2009, Inomata 2009, Giacaman 2009, Li 2010]; studied in [Skottrup 2011, Toh 2011, Dashper 2012, Maisetta 2011, Smalley 2011, Veillard 2013, Ruggiero 2013, Veillard 2015, Taiyoji 2013, Jayaprakash 2014, Bao 2014, Jung 2015, Kataoka 2014, Chen 2013, van der Post 2013, Nakayama 2015, Haraguchi 2014, Palm 2015, Cherian 2019]; H66 [Potempa 1995]; strain ATCC 33277, 2 arginine-specific gingipains RGP-A and RGP-B [Fujimura 1998]; enzyme forms HRgpA and RgpB [Sroka 2001]; isoforms HRgpA and RgpB, the first containing 4 amino acid changes compared to the latter, which are D281N, Y283S, P286S, and N331K that all map to the region surrounding the active site [Ally 2003]; enzyme form RgpB [Banbula 2001]; strain ATCC33277 [Baba 2001]; purified enzyme forms HRgpA and RgpB [Krauser 2002]; gingipain R2, i.e. RgpB, isozyme II [Eichinger 1999]; strain ATCC33277, wild-type and 4 enzyme-deficient mutants, isozymes gingipains A and B, encoded by the genes rgpA and rgpB [Houle 2003]; rgpB (B2RKU0), Q51844 (gene rgp-1, enzyme gingipain R1; rgpB (B2RKU0): strain ATCC33277, gene rgpB gene, enzyme gingipain R2, 4 isoforms I-IV that are indistinguishable with regard to stability, pH-optima, kinetic characteristics and proteolytic activity; Q51844: gene rgpB/rgp-2 gene, enzyme gingipain R2, 4 isoforms I-IV that are indistinguishable with regard to stability, pH-optima, kinetic characteristics and proteolytic activity) [Potempa 1998]; purified 95 kDa HRgpA and 50 kDa RgpB enzyme forms [Imamura 2001]; wild-type strain W50, and enzyme-deficient strains D7, W501, and E8, genes rgpA and rgpB [Smalley 2004]; strain ATCC 33277, gene rgp, encoding enzyme Rgp [Abe 2004]; gene rgpA, encoding enzyme RgpA [Liu 2004]; gene rgp, RgpA and RgpB enzymes [Imamura 2004]; RgpA [Veith 2004]; arginine-specific enzyme forms HRgpA and RgpB [Mezyk-Kopec 2005]; genes rgpA and rgpB, wild-type strain W50, RgpA-deficient isogenic strain W501, and RgpB-deficient isogenic strain D7 [Rangarajan 2005]; strain ATCC 33277 [Kishimoto 2006, Yun 2007, Yasaki-Inagaki 2006]; wild-type strain ATCC 33277 [Naito 2006]; strains ATCC 33277 (wild type), the Rgp/Kgp-null (rgpA rgpB kgpdeficient) triple-mutant KDP136, the Kgp-null (kgp) mutant (KDP129),and an Rgp-null (rgpA rgpBdeficient) double-mutant (KDP133) [Hashimoto 2006]
Protein in Porphyromonas gingivalis: strains ATCC33277, a gingipain null mutant (KDP136), and a fimbria-null mutant (KDP150) [Kato 2007]; strains W83 and HG66 [Sheets 2006]; strains ATCC 53978 (W50) and ATCC 33277 [Seers 2006]; strains HG66, W83, and W50 [Popadiak 2007]; strains W50 (wild type) and E8 (enzyme deficient strain) [Belibasakis 2007]; strains W83, 83K3 which is deficient in the sov gene that seems be required for the export of RgpB through the outer membrane [Saiki 2007]; strains W83 and FLL203 which is a periplasemic heat-shock serine protease, both strains grow at similar rate at 37°C but at 42°C the FLL203 strains grows more slowly and not over an OD600 of 0.9, heat treatment of bacteria at 55°C results in an upregulation of the enzyme activity in W83 and a decrease in activity in FLL203 [Roy 2006]; ATCC33277 and different gingipain deficient mutants [Andrian 2006]; wild-type strain HG66 [Uehara 2008b]; strains ATCC33277 and W50/ATCC 53978 [Stathopoulou 2009a]; rgpA (P28784), rgpB (P95493) [Kantyka 2009]; PGN_1376 (B2RKK0) [Taniguchi 2014]; rgpB (P95493) [de Diego 2013, Dou 2015]; rgpA (P28784), rgpB (P95493) (rgpA (P28784): isoform HRgpA; rgpB (P95493): isoform RgpB) [Froehlich 2013]; kgp (P72197) [Pourhajibagher 2017]
Reaction and mechanism in Porphyromonas gingivalis: hydrolysis of proteins and small molecule substrates, with a preference for Arg in P1 (Cys244-His211 catalytic diad and a nearby Glu arranged around the S1 specificity pocket, which carries an Asp residue to enforce preference for Arg-P1 residues, mechanism and binding mode at the active site) [Eichinger 1999]; hydrolysis of proteins and small molecule substrates, with a preference for Arg in P1 (proteolysis of selected proteins) [Potempa 1998]; hydrolysis of proteins and small molecule substrates, with a preference for Arg in P1 (active site structure) [Banbula 1998]; hydrolysis of proteins and small molecule substrates, with a preference for Arg in P1 (active site structure, role of the Sn binding pocket, molecular basis for substrate specificity) [Bialas 2006]
Natural substrates and products in Porphyromonas gingivalis: the enzyme makes a significant contribution to the virulence of Porphyromonas gingivalis [Nakayama 1995]; protein + H2O -> peptides [Fujimura 1998, Ally 2003, Banbula 2001, Krauser 2002, Eichinger 1999, Potempa 1998, Banbula 1998]; hemopexin + H2O -> hemin + ? (product: products of 23 kDa and 40 kDa in serum) [Sroka 2001]; transferrin + H2O -> hemin + ? (slight truncation of the polypeptide chain in serum) [Sroka 2001]; integrin subunit alpha2 + H2O -> ? [Baba 2001]; integrin subunit beta1 + H2O -> ? [Baba 2001]; integrin subunit beta3 + H2O -> ? [Baba 2001]; enzyme disrupts interaction between fibronectin and integrin in human fibroblasts, leading to cell death of detached fibroblasts, which contributes to the tissue damage in periodontal disease caused by Porphyromonas gingivalis [Baba 2001]; profibronectin + H2O -> fibronectin + ? [Baba 2001]; Collagen type I + H2O -> ? (not the purified isoforms, enzyme probably needs to be attached to the cell surface) [Houle 2003]; prothrombin + H2O -> thrombin + ? (HRgpA, involved in fibrinogen clotting) [Imamura 2001]; a combination of both arginine- and lysine-specific gingipain activity is necessary for the generation of the micro-oxo bishaem-containing pigment from haemoglobin, interaction with oxyhemoglobin, overview [Smalley 2004]; gingipains R mediate coaggregation of Porphyromonas gingivalis with other bacteria, overview [Abe 2004]; haptoglobin + H2O -> ? (degradation of host protein substrate) [Liu 2004]; Hemoglobin + H2O -> ? (degradation of host protein substrate) [Liu 2004]; hemopexin + H2O -> ? (degradation of host protein substrate) [Liu 2004]; the enzyme degrades host iron- and heme-containing proteins, regulation of enzyme expression, overview, inhibition of gingipain increases the hmuR gene expression encoding the heme/hemoglobin receptor HmuR, and decreases the cell growth in the early and middle stages, but not in the late stages [Liu 2004]; transferrin + H2O -> ? (degradation of host protein substrate) [Liu 2004]; factor IX proenzyme + H2O -> ? (activation through limited proteolysis) [Imamura 2004]; factor X proenzyme + H2O -> ? (activation through limited proteolysis) [Imamura 2004]; interferon gamma + H2O -> ? (degradation leading to local cytokine paralysis impairing the inflammation-dependent host defense mechanisms) [Imamura 2004]; interleukin 12 + H2O -> ? (degradation leading to local cytokine paralysis impairing the inflammation-dependent host defense mechanisms) [Imamura 2004]
Natural substrates and products in Porphyromonas gingivalis: gingipains R are potent permeability enhancement factors by prekallikrein activation and bradykinin induction, the enzyme degrades proteins of connective tissue, cell surface proteins and receptors, cytokines and plasma proteins, including components of the coagulation and complement cascades, heme- and iron-binding proteins, immunoglobulins and proteinase inhibitors [Imamura 2004]; protein C + H2O -> ? (activation through limited proteolysis) [Imamura 2004]; prothrombin + H2O -> ? (activation through limited proteolysis) [Imamura 2004]; TNFalpha + H2O -> ? (degradation leading to local cytokine paralysis impairing the inflammation-dependent host defense mechanisms) [Imamura 2004]; TNFalpha + H2O -> ? (inactivation by degradation of human TNFalpha on host cell surface and recombinant fibroblast cell surface, leading to inhibition of biological functions of TNFalpha, overview) [Mezyk-Kopec 2005]; human protease-activated receptor PAR-1 + H2O -> ? (PAR-1 activation on epithelial cells) [Uehara 2005]; human protease-activated receptor PAR-2 + H2O -> ? (PAR-2 activation on epithelial cells) [Uehara 2005]; gingipains cleave a broad range of in-host proteins and are key virulence factors in the onset and development of human adult periodontitis, the enzyme stimulates production of hepatocyte growth factor, i.e. scatter factor, through protease-activated receptors in human gingival fibroblasts in culture, overview [Uehara 2005]; gingipains are essential for bacterial virulence and survival [Bialas 2006]; the enzyme inactivates a cell surface ligand on Porphyromonas gingivalis that induces TLR2-and TLR4-independent signaling involving CD25, but has no effect on TLR2-and TLR4-dependent signaling, overview [Kishimoto 2006]; RgpA-HagA polyprotein + H2O -> ? (processing of the precursor by Rgp) [Naito 2006]; RgpA-Hgp polyprotein + H2O -> ? (processing of the precursor by Rgp, Porphyromonas gingivalis-induced platelet aggregation in platelet-rich plasma depends on processed Hgp44 adhesin but not directly on Rgp proteinase, the adhesin is also processed by Lys-gingipain Kgp, EC 3.4.22.47) [Naito 2006]; oxyhaemoglobin + H2O -> methaemoglobin (data indicate direct product formation without the occurrence of intermediates, reaction required for the formation the the my-oxo heam dimer containing black pigment) [Smalley 2007]; apoB-100 protein + H2O -> ? (apoB-100 degradation induces LDL-modification and contributes to the onset of atherosclerosis) [Hashimoto 2006]
Natural substrates and products in Porphyromonas gingivalis: implicated in a wide range of both pathological and physiological processes of Porphyromonas gingivalis, including destruction of periodontal tissue, disruption of host defense mechanisms, processing of bacterial cell surface and secretory proteins, and acquisition of heme and amino acids, involved in atherosclerotic processes [Hashimoto 2006]; important virulence factors in periodontitis [Into 2006, Yasaki-Inagaki 2006, Seers 2006, Saiki 2007, Roy 2006]; secretory leucocyte protease inhibitor + H2O -> ? (reduction of the protective effect of SLPIon neutrophil proteases and bacterial proinflammatory compounds) [Into 2006]; CD27 protein + H2O -> ? (involved in reduction of T-cell function, effective even in the presence of 2.5 or 5% serum) [Yun 2007]; important virulence factors in periodontitis, probably involved in the reduction of T-cell function at periodontal lesion sites, induction of PAR-1 and PAR-2 receptor expression, up-regulation of PAR-4 expression, little effect on PAR-3 expression, increases expression of CD69 and CD25 on T-cells [Yun 2007]; no degradation of ICAM-3 [Yun 2007]; important for the provision of nutrients for the bacterium in the host organism, destruction of host tissue, modulation of host immune response [Kato 2007]; prefimbrillin + H2O -> fimbrilline + ? (product: mature form of the protein) [Kato 2007]; cell adhesion molecule + H2O -> ? (involved in the detachment of endothelial cells) [Sheets 2006]; involved in the induction of apoptosis in caspase dependent and caspase independent pathway [Sheets 2006]; C3 protein + H2O -> ? [Popadiak 2007]; C4 protein + H2O -> ? [Popadiak 2007]; C5 protein + H2O -> ? (at higher enzyme concentrations) [Popadiak 2007]; important virulence factors in periodontitis, activation of the C1 complex in serum, degradation of multiple complement components, important factor for the resistance to the bacteriolytic activity of serum [Popadiak 2007]; involved in the deregulation of the hosts inflammatory response [Belibasakis 2007]; involved in the regulation of mRNA expression for the receptor activator of NF-kappaB ligand (RANKL) protein [Belibasakis 2007]; important virulence factors in periodontitis, involved in the perturbation of host defense and the destruction and invasion of host tissues, degradation of hosts proteins such as ICAM-1m VCAM-1, catenins, and cadherins, involved in the shedding of syndecan-1 [Andrian 2006]; gingipains are cysteine proteinases and virulence factors of Porphyromonas gingivalis, the major causative bacterium of periodontal disease. Gingipains stimulate interleukin-8 secretion from human THP-1 cells, which is completely inhibited by proteinase inhibitors of gingipain and is increased in the presence of pathogen-associated molecular patterns, PAMPs, overview [Uehara 2008a]

References:
[Kirszbaum 1995] Kirszbaum, L.; Sotiropoulos, C.; Jackson, C.; Cleal, S.; Slakeski, N.; Reynolds, E.C. Complete nucleotide sequence of a gene prtR of Porphyromonas gingivalis W50 encoding a 132 kDa protein that contains an arginine-specific thiol endopeptidase domain and a haemagglutinin domain (1995), Biochem. Biophys. Res. Commun., 207, 424-431.
[Chen 1992] Chen, Z.; Potempa, J.; Polanowski, A.; Wikstrom, M.; Travis, J. Purification and characterization of a 50-kDa cysteine proteinase (gingipain) from Porphyromonas gingivalis (1992), J. Biol. Chem., 267, 18896-18901.
[Pavloff 1995] Pavloff, N.; Potempa, J.; Pike, R.N.; Prochazka, V.; Kiefer, M.C.; Travis, J.; Barr, P.J. Molecular cloning and structural characterization of the Arg-gingipain proteinase of Porphyromonas gingivalis. Biosynthesis as a proteinase-adhesin polyprotein (1995), J. Biol. Chem., 270, 1007-1010.
[Nakayama 1995] Nakayama, K.; Kadowaki, T.; Okamoto, K.; Yamamoto, K. Construction and characterization of arginine-specific cysteine proteinase (Arg-gingipain)-deficient mutants of Porphyromonas gingivalis. Evidence for significant contribution of Arg-gingipain to virulence (1995), J. Biol. Chem., 270, 23619-23626.
[Potempa 1995] Potempa, J.; Pike, R.; Travis, J. The multiple forms of trypsin-like activity present in various strains of Porphyromonas gingivalis are due to the presence of either Arg-gingipain or Lys-gingipain (1995), Infect. Immun., 63, 1176-1182.
[Bedi 1994] Bedi, G.S. Purification and characterization of lysine- and arginine-specific gingivain proteases from Porphyromonas gingivalis (1994), Prep. Biochem., 24, 251-261.
[Fujimura 1998] Fujimura, S.; Hirai, K.; Shibata, Y.; Nakayama, K.; Nakamura, T. Comparative properties of envelope-associated arginine-gingipains and lysine-gingipain of Porphyromonas gingivalis (1998), FEMS Microbiol. Lett., 163, 173-179.
[Sroka 2001] Sroka, A.; Sztukowska, M.; Potempa, J.; Travis, J.; Genco, C.A. Degradation of host heme proteins by lysine- and arginine-specific cysteine proteinases (gingipains) of Porphyromonas gingivalis (2001), J. Bacteriol., 183, 5609-5616.
[Ally 2003] Ally, N.; Whisstock, J.C.; Sieprawska-Lupa, M.; Potempa, J.; Le Bonniec, B.F.; Travis, J.; Pike, R.N. Characterization of the specificity of arginine-specific gingipains from Porphyromonas gingivalis reveals active site differences between different forms of the enzymes (2003), Biochemistry, 42, 11693-11700.
[Banbula 2001] Banbula, A.; Mak, P.; Smoluch, M.; Travis, J.; Potempa, J. Arginine-specific cysteine proteinase from Porphyromonas gingivalis as a convenient tool in protein chemistry (2001), Biol. Chem., 382, 1399-1404.
[Baba 2001] Baba, A.; Abe, N.; Kadowaki, T.; Nakanishi, H.; Ohishi, M.; Asao, T.; Yamamoto, K. Arg-gingipain is responsible for the degradation of cell adhesion molecules of human gingival fibroblasts and their death induced by Porphyromonas gingivalis (2001), Biol. Chem., 382, 817-824.
[Krauser 2002] Krauser, A.; Potempa, J.; Travis, J.; Powers, J.C. Inhibition f arginie gingipains (RgpB and HRgpA) with benzamidine inhibitors: zinc increases inhibitory potency (2002), Biol. Chem., 383, 1193-1198.
[Eichinger 1999] Eichinger, A.; Beisel, H.G.; Jacob, U.; Huber, R.; Medrano, F.J.; Banbula, A.; Potempa, J.; Travis, J.; Bode, W. Crystal structure of gingipain R: an Arg-specific bacterial cysteine proteinase with caspase-like fold (1999), EMBO J., 18, 5453-5462.
[Houle 2003] Houle, M.A.; Grenier, D.; Plamodon, P.; Nakayama, K. The collagenase activity of Porphyromonas gingivalis is due to Arg-gingipain (2003), FEMS Microbiol. Lett., 221, 181-185.
[Potempa 1998] Potempa, J.; Mikolajczyk-Pawlinska, J.; Brassell, D.; Nelson, D.; Thogersen, I.B.; Enghild, J.J.; Travis, J. Comparative properties of two cysteine proteinases (gingipains R), the products of two related but individual genes of Porphyromonas gingivalis (1998), J. Biol. Chem., 273, 21648-21657.
[Imamura 2001] Imamura, T.; Banbula, A.; Pereira, P.J.B.; TRavis, J.; Potempa, J. Activation of human prothrombin by arginine-specific cysteine proteinases (gingipain R) from POrphyromonas gingivalis (2001), J. Biol. Chem., 276, 18984-18991.
[Banbula 1998] Banbula, A.; Potempa, J.; Travis, J.; Bode, W.; Medrano, F.J. Crystallization and preliminary X-ray diffraction analysis of gingipain R2 from Porphyromonas gingivalis in complex with H-D-Phe-Phe-Arg-chloromethylketone (1998), Protein Sci., 7, 1259-1261.
[Smalley 2004] Smalley, J.W.; Thomas, M.F.; Birss, A.J.; Withnall, R.; Silver, J. A combination of both arginine- and lysine-specific gingipain activity of Porphyromonas gingivalis is necessary for the generation of the micro-oxo bishaem-containing pigment from haemoglobin (2004), Biochem. J., 379, 833-840.
[Abe 2004] Abe, N.; Baba, A.; Takii, R.; Nakayama, K.; Kamaguchi, A.; Shibata, Y.; Abiko, Y.; Okamoto, K.; Kadowaki, T.; Yamamoto, K. Roles of Arg- and Lys-gingipains in coaggregation of Porphyromonas gingivalis: identification of its responsible molecules in translation products of rgpA, kgp, and hagA genes (2004), Biol. Chem., 385, 1041-1047.
[Liu 2004] Liu, X.; Sroka, A.; Potempa, J.; Genco, C.A. Coordinate expression of the Porphyromonas gingivalis lysine-specific gingipain proteinase, Kgp, arginine-specific gingipain proteinase, RgpA, and the heme/hemoglobin receptor, HmuR (2004), Biol. Chem., 385, 1049-1057.
[Imamura 2004] Imamura, T.; Potempa, J.; Travis, J. Gingipain R (2004), Handbook of Proteolytic Enzymes (Barrett, A. J. ; Rawlings, N. D. ; Woessner, J. F. ; eds. ), 2, 1319-1328.
[Veith 2004] Veith, P.D.; Chen, Y.Y.; Reynolds, E.C. Porphyromonas gingivalis RgpA and Kgp proteinases and adhesins are C terminally processed by the carboxypeptidase CPG70 (2004), Infect. Immun., 72, 3655-3657.
[Mezyk-Kopec 2005] Mezyk-Kopec, R.; Bzowska, M.; Potempa, J.; Bzowska, M.; Jura, N.; Sroka, A.; Black, R.A.; Bereta, J. Inactivation of membrane tumor necrosis factor alpha by gingipains from Porphyromonas gingivalis (2005), Infect. Immun., 73, 1506-1514.
[Rangarajan 2005] Rangarajan, M.; Hashim, A.; Aduse-Opoku, J.; Paramonov, N.; Hounsell, E.F.; Curtis, M.A. Expression of Arg-gingipain RgpB is required for correct glycosylation and stability of monomeric Arg-gingipain RgpA from Porphyromonas gingivalis W50 (2005), Infect. Immun., 73, 4864-4878.
[Uehara 2005] Uehara, A.; Muramoto, K.; Imamura, T.; Nakayama, K.; Potempa, J.; Travis, J.; Sugawara, S.; Takada, H. Arginine-specific gingipains from Porphyromonas gingivalis stimulate production of hepatocyte growth factor (scatter factor) through protease-activated receptors in human gingival fibroblasts in culture (2005), J. Immunol., 175, 6076-6084.
[Bialas 2006] Bialas, A.; Grembecka, J.; Krowarsch, D.; Otlewski, J.; Potempa, J.; Mucha, A. Exploring the Sn binding pockets in gingipains by newly developed inhibitors: structure-based design, chemistry, and activity (2006), J. Med. Chem., 49, 1744-1753.
[Kishimoto 2006] Kishimoto, M.; Yoshimura, A.; Naito, M.; Okamoto, K.; Yamamoto, K.; Golenbock, D.T.; Hara, Y.; Nakayama, K. Gingipains inactivate a cell surface ligand on Porphyromonas gingivalis that induces TLR2-and TLR4-independent signaling (2006), Microbiol. Immunol., 50, 315-325.
[Naito 2006] Naito, M.; Sakai, E.; Shi, Y.; Ideguchi, H.; Shoji, M.; Ohara, N.; Yamamoto, K.; Nakayama, K. Porphyromonas gingivalis-induced platelet aggregation in plasma depends on Hgp44 adhesin but not Rgp proteinase (2006), Mol. Microbiol., 59, 152-167.
[Cronan 2006] Cronan, C.A.; Potempa, J.; Travis, J.; Mayo, J.A. Inhibition of Porphyromonas gingivalis proteinases (gingipains) by chlorhexidine: synergistic effect of Zn(II) (2006), Oral Microbiol. Immunol., 21, 212-217.
[Smalley 2007] Smalley, J.W.; Birss, A.J.; Szmigielski, B.; Potempa, J. Sequential action of R- and K-specific gingipains of Porphyromonas gingivalis in the generation of the haem-containing pigment from oxyhemoglobin (2007), Arch. Biochem. Biophys., 465, 44-49.
[Hashimoto 2006] Hashimoto, M.; Kadowaki, T.; Tsukuba, T.; Yamamoto, K. Selective proteolysis of apolipoprotein B-100 by Arg-gingipain mediates atherosclerosis progression accelerated by bacterial exposure (2006), J. Biochem., 140, 713-723.
[Into 2006] Into, T.; Inomata, M.; Kanno, Y.; Matsuyama, T.; Machigashira, M.; Izumi, Y.; Imamura, T.; Nakashima, M.; Noguchi, T.; Matsushita, K. Arginine-specific gingipains from Porphyromonas gingivalis deprive protective functions of secretory leucocyte protease inhibitor in periodontal tissue (2006), Clin. Exp. Immunol., 145, 545-554.
[Yun 2007] Yun, L.W.; Decarlo, A.A.; Hunter, N. Blockade of protease-activated receptors on T cells correlates with altered proteolysis of CD27 by gingipains of Porphyromonas gingivalis (2007), Clin. Exp. Immunol., 150, 217-229.
[Yasaki-Inagaki 2006] Yasaki-Inagaki, Y.; Inagaki, S.; Yamada, S.; Okuda, K.; Ishihara, K. Production of protective antibodies against Porphyromonas gingivalis strains by immunization with recombinant gingipain domains (2006), FEMS Immunol. Med. Microbiol., 47, 287-295.
[Kato 2007] Kato, T.; Tsuda, T.; Omori, H.; Kato, T.; Yoshimori, T.; Amano, A. Maturation of fimbria precursor protein by exogenous gingipains in Porphyromonas gingivalis gingipain-null mutant (2007), FEMS Microbiol. Lett., 273, 96-102.
[Sheets 2006] Sheets, S.M.; Potempa, J.; Travis, J.; Fletcher, H.M.; Casiano, C.A. Gingipains from Porphyromonas gingivalis W83 synergistically disrupt endothelial cell adhesion and can induce caspase-independent apoptosis (2006), Infect. Immun., 74, 5667-5678.
[Seers 2006] Seers, C.A.; Slakeski, N.; Veith, P.D.; Nikolof, T.; Chen, Y.Y.; Dashper, S.G.; Reynolds, E.C. The RgpB C-terminal domain has a role in attachment of RgpB to the outer membrane and belongs to a novel C-terminal-domain family found in Porphyromonas gingivalis (2006), J. Bacteriol., 188, 6376-6386.
[Popadiak 2007] Popadiak, K.; Potempa, J.; Riesbeck, K.; Blom, A.M. Biphasic effect of gingipains from Porphyromonas gingivalis on the human complement system (2007), J. Immunol., 178, 7242-7250.
[Belibasakis 2007] Belibasakis, G.N.; Bostanci, N.; Hashim, A.; Johansson, A.; Aduse-Opoku, J.; Curtis, M.A.; Hughes, F.J. Regulation of RANKL and OPG gene expression in human gingival fibroblasts and periodontal ligament cells by Porphyromonas gingivalis: a putative role of the Arg-gingipains (2007), Microb. Pathog., 43, 46-53.
[Saiki 2007] Saiki, K.; Konishi, K. Identification of a Porphyromonas gingivalis novel protein sov required for the secretion of gingipains (2007), Microbiol. Immunol., 51, 483-491.
[Roy 2006] Roy, F.; Vanterpool, E.; Fletcher, H.M. HtrA in Porphyromonas gingivalis can regulate growth and gingipain activity under stressful environmental conditions (2006), Microbiology, 152, 3391-3398.
[Andrian 2006] Andrian, E.; Grenier, D.; Rouabhia, M. Porphyromonas gingivalis gingipains mediate the shedding of syndecan-1 from the surface of gingival epithelial cells (2006), Oral Microbiol. Immunol., 21, 123-128.
[Uehara 2008a] Uehara, A.; Imamura, T.; Potempa, J.; Travis, J.; Takada, H. Gingipains from Porphyromonas gingivalis synergistically induce the production of proinflammatory cytokines through protease-activated receptors with Toll-like receptor and NOD1/2 ligands in human monocytic cells (2008), Cell. Microbiol., 10, 1181-1189.
[Boisvert 2008] Boisvert, H.; Duncan, M.J. Clathrin-dependent entry of a gingipain adhesin peptide and Porphyromonas gingivalis into host cells (2008), Cell. Microbiol., 10, 2538-2552.
[Uehara 2008b] Uehara, A.; Naito, M.; Imamura, T.; Potempa, J.; Travis, J.; Nakayama, K.; Takada, H. Dual regulation of interleukin-8 production in human oral epithelial cells upon stimulation with gingipains from Porphyromonas gingivalis (2008), J. Med. Microbiol., 57, 500-507.
[Bania 2008] Bania, J.; Kubiak, A.; Wojtachnio, K.; Polanowski, A. Pancreatic secretory trypsin inhibitor acts as an effective inhibitor of cysteine proteinases gingipains from Porphyromonas gingivalis (2008), J. Periodont. Res., 43, 232-236.
[Kato 2008] Kato, T.; Tsuda, T.; Inaba, H.; Kawai, S.; Okahashi, N.; Shibata, Y.; Abiko, Y.; Amano, A. Porphyromonas gingivalis gingipains cause G(1) arrest in osteoblastic/stromal cells (2008), Oral Microbiol. Immunol., 23, 158-164.
[Stathopoulou 2009a] Stathopoulou, P.G.; Benakanakere, M.R.; Galicia, J.C.; Kinane, D.F. The host cytokine response to Porphyromonas gingivalis is modified by gingipains (2009), Oral Microbiol. Immunol., 24, 11-17.
[Taiyoji 2009] Taiyoji, M.; Shitomi, Y.; Taniguchi, M.; Saitoh, E.; Ohtsubo, S. Identification of proteinaceous inhibitors of a cysteine proteinase (an Arg-specific gingipain) from Porphyromonas gingivalis in rice grain, using targeted-proteomics approaches (2009), J. Proteome Res., 8, 5165-5174.
[Kantyka 2009] Kantyka, T.; Latendorf, T.; Wiedow, O.; Bartels, J.; Glaeser, R.; Dubin, G.; Schroeder, J.M.; Potempa, J.; Meyer-Hoffert, U. Elafin is specifically inactivated by RgpB from Porphyromonas gingivalis by distinct proteolytic cleavage (2009), Biol. Chem., 390, 1313-1320.
[Stathopoulou 2009b] Stathopoulou, P.; Galicia, J.; Benakanakere, M.; Garcia, C.; Potempa, J.; Kinane, D. Porphyromonas gingivalis induce apoptosis in human gingival epithelial cells through a gingipain-dependent mechanism (2009), BMC Microbiol., 9, 107.
[Kuboniwa 2009] Kuboniwa, M.; Amano, A.; Hashino, E.; Yamamoto, Y.; Inaba, H.; Hamada, N.; Nakayama, K.; Tribble, G.D.; Lamont, R.J.; Shizukuishi, S. Distinct roles of long/short fimbriae and gingipains in homotypic biofilm development by Porphyromonas gingivalis (2009), BMC Microbiol., 9, 105.
[Saiki 2010] Saiki, K.; Konishi, K. The role of Sov protein in the secretion of gingipain protease virulence factors of Porphyromonas gingivalis (2010), FEMS Microbiol. Lett., 302, 166-174.
[Haruyama 2009] Haruyama, K.; Yoshimura, A.; Naito, M.; Kishimoto, M.; Shoji, M.; Abiko, Y.; Hara, Y.; Nakayama, K. Identification of a gingipain-sensitive surface ligand of Porphyromonas gingivalis that induces Toll-like receptor 2- and 4-independent NF-kappaB activation in CHO cells (2009), Infect. Immun., 77, 4414-4420.
[Furuta 2009] Furuta, N.; Takeuchi, H.; Amano, A. Entry of Porphyromonas gingivalis outer membrane vesicles into epithelial cells causes cellular functional impairment (2009), Infect. Immun., 77, 4761-4770.
[Monteiro 2009] Monteiro, A.C.; Scovino, A.; Raposo, S.; Gaze, V.M.; Cruz, C.; Svensjoe, E.; Narciso, M.S.; Colombo, A.P.; Pesquero, J.B.; Feres-Filho, E.; Nguyen, K.A.; Sroka, A.; Potempa, J.; Scharfstein, J. Kinin danger signals proteolytically released by gingipain induce Fimbriae-specific IFN-gamma- and IL-17-producing T cells in mice infected intramucosally with Porphyromonas gingivalis (2009), J. Immunol., 183, 3700-3711.
[Fitzpatrick 2009] Fitzpatrick, R.E.; Aprico, A.; Wijeyewickrema, L.C.; Pagel, C.N.; Wong, D.M.; Potempa, J.; Mackie, E.J.; Pike, R.N. High molecular weight gingipains from Porphyromonas gingivalis induce cytokine responses from human macrophage-like cells via a nonproteolytic mechanism (2009), J. Innate Immun., 1, 109-117.
[Inomata 2009] Inomata, M.; Ishihara, Y.; Matsuyama, T.; Imamura, T.; Maruyama, I.; Noguchi, T.; Matsushita, K. Degradation of vascular endothelial thrombomodulin by arginine- and lysine-specific cysteine proteases from Porphyromonas gingivalis (2009), J. Periodontol., 80, 1511-1517.
[Giacaman 2009] Giacaman, R.A.; Asrani, A.C.; Ross, K.F.; Herzberg, M.C. Cleavage of protease-activated receptors on an immortalized oral epithelial cell line by Porphyromonas gingivalis gingipains (2009), Microbiology, 155, 3238-3246.
[Li 2010] Li, N.; Yun, P.; Nadkarni, M.; Ghadikolaee, N.; Nguyen, K.; Lee, M.; Hunter, N.; Collyer, C. Structure determination and analysis of a haemolytic gingipain adhesin domain from Porphyromonas gingivalis (2010), Mol. Microbiol., 76, 861-873.
[Skottrup 2011] Skottrup, P.D.; Leonard, P.; Kaczmarek, J.Z.; Veillard, F.; Enghild, J.J.; OKennedy, R.; Sroka, A.; Clausen, R.P.; Potempa, J.; Riise, E. Diagnostic evaluation of a nanobody with picomolar affinity toward the protease RgpB from Porphyromonas gingivalis (2011), Anal. Biochem., 415, 158-167.
[Toh 2011] Toh, E.C.; Dashper, S.G.; Huq, N.L.; Attard, T.J.; OBrien-Simpson, N.M.; Chen, Y.Y.; Cross, K.J.; Stanton, D.P.; Paolini, R.A.; Reynolds, E.C. Porphyromonas gingivalis cysteine proteinase inhibition by kappa-casein peptides (2011), Antimicrob. Agents Chemother., 55, 1155-1161.
[Dashper 2012] Dashper, S.G.; Pan, Y.; Veith, P.D.; Chen, Y.Y.; Toh, E.C.; Liu, S.W.; Cross, K.J.; Reynolds, E.C. Lactoferrin inhibits Porphyromonas gingivalis proteinases and has sustained biofilm inhibitory activity (2012), Antimicrob. Agents Chemother., 56, 1548-1556.
[Maisetta 2011] Maisetta, G.; Brancatisano, F.; Esin, S.; Campa, M.; Batoni, G. Gingipains produced by Porphyromonas gingivalis ATCC49417 degrade human-beta-defensin 3 and affect peptides antibacterial activity in vitro (2011), Peptides, 32, 1073-1077.
[Smalley 2011] Smalley, J.; Byrne, D.; Birss, A.; Wojtowicz, H.; Sroka, A.; Potempa, J.; Olczak, T. HmuY haemophore and gingipain proteases constitute a unique syntrophic system of haem acquisition by Porphyromonas gingivalis (2011), PLoS ONE, 6, e17182.
[Veillard 2013] Veillard, F.; Sztukowska, M.; Mizgalska, D.; Ksiazek, M.; Houston, J.; Potempa, B.; Enghild, J.J.; Thogersen, I.B.; Gomis-Rueth, F.X.; Nguyen, K.A.; Potempa, J. Inhibition of gingipains by their profragments as the mechanism protecting Porphyromonas gingivalis against premature activation of secreted proteases (2013), Biochim. Biophys. Acta, 1830, 4218-4228.
[Ruggiero 2013] Ruggiero, S.; Cosgarea, R.; Potempa, J.; Potempa, B.; Eick, S.; Chiquet, M. Cleavage of extracellular matrix in periodontitis: gingipains differentially affect cell adhesion activities of fibronectin and tenascin-C (2013), Biochim. Biophys. Acta, 1832, 517-526.
[Veillard 2015] Veillard, F.; Potempa, B.; Guo, Y.; Ksiazek, M.; Sztukowska, M.N.; Houston, J.A.; Koneru, L.; Nguyen, K.A.; Potempa, J. Purification and characterisation of recombinant His-tagged RgpB gingipain from Porphymonas gingivalis (2015), Biol. Chem., 396, 377-384.
[Taniguchi 2014] Taniguchi, M.; Matsuhashi, Y.; Abe, T.K.; Ishiyama, Y.; Saitoh, E.; Kato, T.; Ochiai, A.; Tanaka, T. Contribution of cationic amino acids toward the inhibition of Arg-specific cysteine proteinase (Arg-gingipain) by the antimicrobial dodecapeptide, CL(14-25), from rice protein (2014), Biopolymers, 102, 379-389.
[Taiyoji 2013] Taiyoji, M.; Yamanaka, T.; Tsuno, T.; Ohtsubo, S. Potential value of a rice protein extract, containing proteinaceous inhibitors against cysteine proteinases from Porphyromonas gingivalis, for managing periodontal diseases (2013), Biosci. Biotechnol. Biochem., 77, 80-86.
[Jayaprakash 2014] Jayaprakash, K.; Khalaf, H.; Bengtsson, T. Gingipains from Porphyromonas gingivalis play a significant role in induction and regulation of CXCL8 in THP-1 cells (2014), BMC Microbiol., 14, 193.
[Bao 2014] Bao, K.; Belibasakis, G.N.; Thurnheer, T.; Aduse-Opoku, J.; Curtis, M.A.; Bostanci, N. Role of Porphyromonas gingivalis gingipains in multi-species biofilm formation (2014), BMC Microbiol., 14, 258.
[Jung 2015] Jung, Y.J.; Jun, H.K.; Choi, B.K. Contradictory roles of Porphyromonas gingivalis gingipains in caspase-1 activation (2015), Cell. Microbiol., 17, 1304-1319.
[Kataoka 2014] Kataoka, S.; Baba, A.; Suda, Y.; Takii, R.; Hashimoto, M.; Kawakubo, T.; Asao, T.; Kadowaki, T.; Yamamoto, K. A novel, potent dual inhibitor of Arg-gingipains and Lys-gingipain as a promising agent for periodontal disease therapy (2014), FASEB J., 28, 3564-3578.
[Chen 2013] Chen, Y.Y.; Seers, C.A.; Slakeski, N.; Moore, C.; Zhang, L.; Reynolds, E.C. Reversible redox regulation of specificity of Arg-gingipain B in Porphyromonas gingivalis (2013), FEBS Lett., 587, 1275-1280.
[de Diego 2013] de Diego, I.; Veillard, F.T.; Guevara, T.; Potempa, B.; Sztukowska, M.; Potempa, J.; Gomis-Rueth, F.X. Porphyromonas gingivalis virulence factor gingipain RgpB shows a unique zymogenic mechanism for cysteine peptidases (2013), J. Biol. Chem., 288, 14287-14296.
[van der Post 2013] van der Post, S.; Subramani, D.B.; Baeckstroem, M.; Johansson, M.E.; Vester-Christensen, M.B.; Mandel, U.; Bennett, E.P.; Clausen, H.; Dahlen, G.; Sroka, A.; Potempa, J.; Hansson, G.C. Site-specific O-glycosylation on the MUC2 mucin protein inhibits cleavage by the Porphyromonas gingivalis secreted cysteine protease (RgpB) (2013), J. Biol. Chem., 288, 14636-14646.
[Nakayama 2015] Nakayama, M.; Inoue, T.; Naito, M.; Nakayama, K.; Ohara, N. Attenuation of the phosphatidylinositol 3-kinase/Akt signaling pathway by Porphyromonas gingivalis gingipains RgpA, RgpB, and Kgp (2015), J. Biol. Chem., 290, 5190-5202.
[Froehlich 2013] Froehlich, E.; Kantyka, T.; Plaza, K.; Schmidt, K.H.; Pfister, W.; Potempa, J.; Eick, S. Benzamidine derivatives inhibit the virulence of Porphyromonas gingivalis (2013), Mol. Oral Microbiol., 28, 192-203.
[Haraguchi 2014] Haraguchi, A.; Miura, M.; Fujise, O.; Hamachi, T.; Nishimura, F. Porphyromonas gingivalis gingipain is involved in the detachment and aggregation of Aggregatibacter actinomycetemcomitans biofilm (2014), Mol. Oral Microbiol., 29, 131-143.
[Palm 2015] Palm, E.; Khalaf, H.; Bengtsson, T. Suppression of inflammatory responses of human gingival fibroblasts by gingipains from Porphyromonas gingivalis (2015), Mol. Oral Microbiol., 30, 74-85.
[Cherian 2019] Cherian, C.; Jannet Vennila, J.; Sharan, L. Marine bromophenols as an effective inhibitor of virulent proteins (peptidyl arginine deiminase, gingipain R and hemagglutinin A) in Porphyromas gingivalis (2019), Arch. Oral Biol., 100, 119-128 .
[Dou 2015] Dou, Y.; Robles, A.; Roy, F.; Aruni, A.; Sandberg, L.; Nothnagel, E.; Fletcher, H. The roles of RgpB and Kgp in late onset gingipain activity in the vimA-defective mutant of Porphyromonas gingivalis W83 (2015), Mol. Oral Microbiol., 30, 347-360 .
[Pourhajibagher 2017] Pourhajibagher, M.; Bahador, A. In silico identification of a therapeutic target for photo-activated disinfection with indocyanine green Modeling and virtual screening analysis of Arg-gingipain from Porphyromonas gingivalis (2017), Photodiagnosis Photodyn. Ther., 18, 149-154 .